# EPHB2 (EPH receptor B2)

Organism: Homo sapiens
Source: PhosphoSitePlus kinase-substrate dataset
Notation: residue and position, then seven residues on each side, with modifiable residues in lower case

Substrates (4):
- L1CAM (L1 cell adhesion molecule): Y1229 DGSFIGQySGKKEkE in Bravo_FIGEY (in vivo)
- RRAS (RAS related): Y66 DPTIEDSyTKICSVD in Ras (in vitro)
- SRC (SRC proto-oncogene, non-receptor tyrosine kinase): Y419 RLIEDNEytARQGAk in PK_Tyr_Ser-Thr (in vivo)
- TAGAP (T cell activation RhoGTPase activating protein): Y310 TLQNDSAyDSNDPDV (in vivo)
